Protein: ACADVL (acyl-CoA dehydrogenase very long chain)
Species: Homo sapiens
Database: PhosphoSitePlus regulatory sites
Protein type: EC 1.3.8.9; Lipid Metabolism - fatty acid; Mitochondrial; Oxidoreductase
UniProt: P49748

Modified sites with a known effect (7):
- K298 acetylation: ITHGPPEkKMGIKAS | domain Acyl-CoA_dh_M | function: molecular association, regulation | protein binding: CRLS1 (induced) | note: both SIRT3 and SIRT5 KO show reduced afinity for CRLS1 | PMID 25811481
- K299 acetylation: THGPPEKkMGIKASN | domain Acyl-CoA_dh_M | function: molecular association, regulation; enzymatic activity, induced | protein binding: CRLS1 (induced) | note: both SIRT3 and SIRT5 KO show reduced afinity for CRLS1 | PMID 25811481
- K482 succinylation: QGCMDKGkELSGLGS | function: molecular association, regulation | protein binding: CRLS1 (induced) | note: both SIRT3 and SIRT5 KO show reduced afinity for CRLS1 | PMID 25811481
- K492 succinylation: SGLGSALkNPFGNAG | function: molecular association, regulation | protein binding: CRLS1 (induced) | note: both SIRT3 and SIRT5 KO show reduced afinity for CRLS1 | PMID 25811481
- K507 succinylation: LLLGEAGkQLRRRAG | function: molecular association, regulation | protein binding: CRLS1 (induced) | note: both SIRT3 and SIRT5 KO show reduced afinity for CRLS1 | PMID 25811481
- K507 acetylation: LLLGEAGkQLRRRAG | function: molecular association, regulation | protein binding: CRLS1 (induced) | note: both SIRT3 and SIRT5 KO show reduced afinity for CRLS1 | PMID 25811481
- S586 phosphorylation: VVVLSRAsRSLSEGH | function: enzymatic activity, induced | process: cell growth, induced; apoptosis, inhibited | PMID 19889959
